Regulon: CodY regulon
Species: Macrococcus caseolyticus JCSC5402
Database: RegPrecise 3
Biological process: Amino acid metabolism
Effector: Branched-chain amino acids
Regulator family: CodY
Regulator locus tag: MCCL_0839
Regulog: CodY - Staphylococcaceae
Regulator type: Transcription factor
Regulation mode: repressor
Size: 46 genes in 22 operons
Method: comparative genomics reconstruction; positions are relative to the first gene's start codon

Regulated operons:
- artQ-artM. Site: AATTATTAGAACATT at -87 (score 4.3). Genes: artQ (MCCL_1584): Arginine ABC transport system ArtQ; artM (MCCL_1583): Arginine ABC transport system ATP-binding protein ArtM.
- acuA-MCCL_1411-acuC. Site: ATTTTTCAAAATATA at -39 (score 4.5). Genes: acuA (MCCL_1410): acetoin utilization protein AcuA homolog; MCCL_1411: hypothetical protein; acuC (MCCL_1412): acetoin utilization protein AcuC homolog.
- acsA. Site: TATATTTTGAAAAAT at -48 (score 4.5). Genes: acsA (MCCL_1409): acetyl-CoA synthetase.
- acp. Site: AATATTCAGAATTAT at -101 (score 4.7). Genes: acp (MCCL_0082): Sodium/proton-dependent alanine carrier protein.
- Sca_1748-Sca_1747. Sites: AATTTTCTtAAtAaa at -97 (score 4.2); AATaaaCAGAAttTT at -88 (score 4). Genes: Sca_1748 (MCCL_1696): hypothetical protein; Sca_1747 (MCCL_1697): hypothetical protein.
- SA0871. Site: AATATTCAGAATTAT at -101 (score 4.7). Genes: SA0871 (MCCL_0082): sodium-alanine symporter homolog.
- rocC. Site: AATTTTCTTAATTAT at -56 (score 4.4). Genes: rocC (MCCL_0990): amino acid permease.
- patA. Site: AATGTTCTAATAATT at -86 (score 4.3). Genes: patA (MCCL_1585): putative aminotransferase A.
- opuCA-opuCB-opuCC-opuCD. Site: TATTATCAAAAAATT at -93 (score 4.5). Genes: opuCA (MCCL_1461): glycine betaine/carnitine/choline ABC transporter opuCA; opuCB (MCCL_1462): glycine betaine/carnitine/choline ABC transporter opuCB; opuCC (MCCL_1463): glycine betaine/carnitine/choline ABC transporter opuCC; opuCD (MCCL_1464): glycine betaine/carnitine/choline ABC transporter opuCD.
- oppA. Sites: AATATTCTAAAAAAT at -128 (score 4.9); AAAAATTTAAAAATT at -119 (score 4.4); AATCTTCTGAAAATT at -55 (score 4.8). Genes: oppA (MCCL_0609): oligopeptide ABC transporter OppA oligopeptide-binding protein.
- oppB-oppC-oppD-oppF. Sites: AATTTTTAAAAAAAT at -186 (score 4.8); AATCTTCTGAAAATT at -132 (score 4.8). Genes: oppB (MCCL_0605): oligopeptide ABC transporter permease protein OppB; oppC (MCCL_0606): oligopeptide ABC transporter permease protein OppC; oppD (MCCL_0607): oligopeptide ABC transporter ATP-binding protein OppD; oppF (MCCL_0608): oligopeptide ABC transporter ATP-binding protein OppF.
- mtnE. Site: AATATTCTGAATACT at -222 (score 4.8). Genes: mtnE (MCCL_0180): transaminase MtnE involved in methionine biosynthesis via salvage pathway.
- ddh2. Sites: ATTAATTTAAATAAT at -120 (score 4.1); AATAATCAAACAATT at -111 (score 4.5). Genes: ddh2 (MCCL_0071): D-lactate dehydrogenase.
- ilvE. Site: AATTTTCTAAAAACT at -85 (score 4.8). Genes: ilvE (MCCL_1855): branched-chain amino acid aminotransferase.
- ilvD-ilvB-ilvC-ilvA. Sites: AATTTTTAGAAAATT at -266 (score 5.2); AAAATTTTAAATATT at -257 (score 4.7). Genes: ilvD (MCCL_0860): dihydroxy-acid dehydratase; ilvB (MCCL_0859): acetolactate synthase large subunit; ilvC (MCCL_0858): alpha-keto-beta-hydroxylacil reductoisomerase; ilvA (MCCL_0857): thereonine dehydratase.
- fmdA. Sites: AATATTCTGAAAACT at -61 (score 4.9); TAATTTTAAAAATTT at -29 (score 4.1). Genes: fmdA (MCCL_1483): putative formamidase.
- cysD-metA. Sites: AATATTTTAAAAATT at -233 (score 5); AAAATTCAAATTATA at -224 (score 4.1). Genes: cysD (MCCL_0060): O-acetylhomoserine sulfhydrylase; metA (MCCL_0059): homoserine O-succinyltransferase.
- comK. Sites: ATAATTCTGAAAATT at -195 (score 4.8); AAAATTTAAATTATT at -186 (score 4.4); AAATTTCTTAAAATT at -86 (score 4.7). Genes: comK (MCCL_1546): competence transcription factor.
- capA-capB-capD-capF-MCCL_0672-capH-capN-capO-MCCL_0676-MCCL_0677-capM. Sites: AATTGTATAAAAAAT at -103 (score 4.2); AAATTATTGAATATT at -63 (score 4.3). Genes: capA (MCCL_0668): capsular polysaccharide synthesis enzyme Cap5A; capB (MCCL_0669): capsular polysaccharide synthesis enzyme Cap5B; capD (MCCL_0670): capsular polysaccharide synthesis enzyme Cap5D; capF (MCCL_0671): capsular polysaccharide synthesis enzyme Cap5F; MCCL_0672: hypothetical protein; capH (MCCL_0673): capsular polysaccharide synthesis enzyme Cap5H; capN (MCCL_0674): capsular polysaccharide synthesis enzyme Cap5N; capO (MCCL_0675): capsular polysaccharide synthesis enzyme Cap8O; MCCL_0676: hypothetical protein; MCCL_0677: hypothetical protein; capM (MCCL_0678): capsular polysaccharide synthesis enzyme Cap5M.
- brnQ1. Sites: AATTTTTTAATTAAT at -86 (score 4.5); ATTAATCAGAAAATT at -77 (score 4.8). Genes: brnQ1 (MCCL_0050): branched-chain amino acid transport system.
- braB. Site: AATATTCAGAAAATA at -84 (score 4.9). Genes: braB (MCCL_1059): branched-chain amino acid transport system.
- tppB. Sites: AACTTTTTGAAAATT at -117 (score 4.6); AATTTTCAGAATATT at -36 (score 5.3). Genes: tppB (MCCL_0478): di-tripepride ABC transporter.
